I3A (cpd16241) in ModelSEED biochemistry

Synonyms: indol-3-acetate

Formed in:
- I3A [inside] <=> I3A [outside] (rxn11330)
- H2O + NAD + Indoleacetaldehyde <=> NADH + H+ + I3A (rxn11350)